Pharyngeal system development enabled by fn1a, itga5, and itgav Drer
Organism: Danio rerio
Type: Gene Ontology causal activity model
Gene products: fn1a, itga5, itgav

Activities:
1. activity of fn1a [PMID 35732225]
   is causally upstream of or within neural crest cell migration [PMID 35732225]

2. activity of fn1a [PMID 35732225]
   is causally upstream of or within neural crest cell differentiation [PMID 35732225]

3. activity of fn1a [PMID 35732225]
   is causally upstream of or within axis elongation [PMID 35732225]

4. activity of itga5 [PMID 35732225]
   is causally upstream of or within axis elongation [PMID 35732225]

5. activity of fn1a [PMID 35732225]
   is causally upstream of or within endoderm formation [PMID 35732225]

6. activity of itga5 [PMID 35732225]
   is causally upstream of or within endoderm formation [PMID 35732225]

7. activity of itgav [PMID 35732225]
   is causally upstream of or within endoderm formation [PMID 35732225]

8. activity of fn1a [PMID 35732225]
   is causally upstream of or within cartilage development [PMID 35732225]

9. activity of itga5 [PMID 35732225]
   is causally upstream of cartilage development [PMID 35732225]

10. activity of itgav [PMID 35732225]
   is causally upstream of or within cartilage development [PMID 35732225]

11. activity of fn1a [PMID 35732225]
   is causally upstream of or within pharyngeal system development [PMID 35732225]

12. activity of itga5 [PMID 35732225]
   is causally upstream of or within pharyngeal system development [PMID 35732225]

13. activity of itgav [PMID 35732225]
   is causally upstream of or within pharyngeal system development [PMID 35732225]
Other statements:
- axis elongation
- cartilage development
- endoderm formation
- fn1a
- itga5
- itgav
- molecular_function
- pharyngeal system development